MNXR202230: geranylgeranyl- diphosphate diphosphate-lyase (neoverrucosan-5beta-ol-forming)

Reaction: diphosphate + neoverrucosan-5beta-ol = (2E,6E,10E)-geranylgeranyl diphosphate + H2O
Mass and charge balanced.
Compounds:
- diphosphate (MNXM11; chebi:33019), HO7P2, charge -3, SMILES [H]OP(=O)([O-])OP(=O)([O-])[O-]
- neoverrucosan-5beta-ol (MNXM1378658; chebi:194191), C20H34O, charge 0, SMILES CC(C)[C@@H]1CC[C@]2(C)CC[C@@]3(C)C[C@@H](O)[C@@]4(C)C[C@H]4[C@@H]3[C@@H]12
- (2E,6E,10E)-geranylgeranyl diphosphate (MNXM728266; chebi:58756), C20H33O7P2, charge -3, SMILES CC(C)=CCC/C(C)=C/CC/C(C)=C/CC/C(C)=C/COP(=O)([O-])OP(=O)([O-])[O-]
- H2O (WATER; mnx:WATER), H2O, charge 0, SMILES [H]O[H]
EC numbers: 4.2.3.207 (neoverrucosan-5beta-ol synthase)

The same reaction in each source database:
- KEGG R13100 (geranylgeranyl- diphosphate diphosphate-lyase (neoverrucosan-5beta-ol-forming)): Geranylgeranyl diphosphate + H2O <=> Neoverrucosan-5beta-ol + Diphosphate
- MetaCyc RXN-23537: geranylgeranyl diphosphate + H2O => neoverrucosan-5beta-ol + diphosphate
- Rhea 75151: (2E,6E,10E)-geranylgeranyl diphosphate + H2O = neoverrucosan-5beta-ol + diphosphate
